Reaction: 1,2-Diacyl-sn-glycerol(16:1(9Z)/16:0) (MNXM1091520) + Phosphatidylethanolamine(22:6(4Z,7Z,10Z,13Z,16Z,19Z)/16:0) (MNXM1093912) = 1-22:6(4Z,7Z,10Z,13Z,16Z,19Z)-2-lysophosphatidylethanolamine (MNXM1091658) + Triacylglycerol (16:1(9Z)/16:0/16:0) (MNXM1094190)
Not balanced or not checked.

The same reaction in each source database:
- BiGG: 1-22:6(4Z,7Z,10Z,13Z,16Z,19Z)-2-lysophosphatidylethanolamine + Triacylglycerol (16:1(9Z)/16:0/16:0) = 1,2-Diacyl-sn-glycerol(16:1(9Z)/16:0) + Phosphatidylethanolamine(22:6(4Z,7Z,10Z,13Z,16Z,19Z)/16:0)

Names: Phospholipid: diacylglycerol acyltransferase (16:1(9Z)/16:0/16:0)

Source identifiers: BiGG PLDAGAT_HDE_PALM_PALM_PE_15_c
MetaNetX MNXR161513
